uncarine E
Homo sapiens, Comparative Toxicogenomics Database, MeSH C431786

Effects on cell and tissue processes:
- uncarine E results in decreased cell population proliferation, in T-Lymphocytes, Cell Line, Tumor (PMID 16445836)
